MNXR181421: alcohol dehydrogenase [NAD(P)+]

Reaction: H(+) + NADPH + (11R)-dihydroartemisinic aldehyde = (3R,6E)-nerolidol + NADP(+)
Mass and charge balanced.
Compounds:
- H(+) (MNXM1; mnx:PROTON), H, charge 1, SMILES [H+]
- NADPH (MNXM738702; chebi:57783), C21H26N7O17P3, charge -4, SMILES NC(=O)C1=CN([C@@H]2O[C@H](COP(=O)([O-])OP(=O)([O-])OC[C@H]3O[C@@H](N4C=NC5=C4N=CN=C5N)[C@H](OP(=O)([O-])[O-])[C@@H]3O)[C@@H](O)[C@H]2O)C=CC1
- (11R)-dihydroartemisinic aldehyde (MNXM9378; chebi:64691), C15H24O, charge 0, SMILES CC1=C[C@H]2[C@@H](CC1)[C@H](C)CC[C@H]2[C@@H](C)C=O
- (3R,6E)-nerolidol (MNXM4176; chebi:59959), C15H26O, charge 0, SMILES C=C[C@](C)(O)CC/C=C(\C)CCC=C(C)C
- NADP(+) (MNXM5; chebi:58349), C21H25N7O17P3, charge -3, SMILES NC(=O)C1=CC=C[N+]([C@@H]2O[C@H](COP(=O)([O-])OP(=O)([O-])OC[C@H]3O[C@@H](N4C=NC5=C4N=CN=C5N)[C@H](OP(=O)([O-])[O-])[C@@H]3O)[C@@H](O)[C@H]2O)=C1
EC numbers: 1.1.1.71 (alcohol dehydrogenase [NAD(P)(+)])

The same reaction in each source database:
- ModelSEED rxn36088 (alcohol dehydrogenase [NAD(P)+]; ALCOHOL-DEHYDROGENASE-NADP+-RXN.c.metaexp.CPD-7558_CPD-8843_NADP_NADPH; alcohol dehydrogenase [NAD(P)]; alcohol:NAD(P)+ oxidoreductase; aldehyde reductase (NADPH/NADH); retinal reductase): NADP + (3R,6E)-Nerolidol = NADPH + H+ + (11R)-dihydroartemisinic aldehyde
